MNXR173420: 1,4-beta-D-Glucan glucohydrolase

Reaction: alpha-maltoheptaose + H2O = alpha-D-glucose + beta-D-cellohexaose
Mass and charge balanced.
Compounds:
- alpha-maltoheptaose (MNXM1104130; chebi:61954), C42H72O36, charge 0, SMILES OC[C@H]1O[C@H](O[C@H]2[C@H](O)[C@@H](O)[C@@H](O[C@H]3[C@H](O)[C@@H](O)[C@@H](O[C@H]4[C@H](O)[C@@H](O)[C@@H](O[C@H]5[C@H](O)[C@@H](O)[C@@H](O[C@H]6[C@H](O)[C@@H](O)[C@@H](O[C@H]7[C@H](O)[C@@H](O)[C@@H](O)O[C@@H]7CO)O[C@@H]6CO)O[C@@H]5CO)O[C@@H]4CO)O[C@@H]3CO)O[C@@H]2CO)[C@H](O)[C@@H](O)[C@@H]1O
- H2O (WATER; mnx:WATER), H2O, charge 0, SMILES [H]O[H]
- alpha-D-glucose (MNXM1105027; chebi:17925), C6H12O6, charge 0, SMILES OC[C@H]1O[C@H](O)[C@H](O)[C@@H](O)[C@@H]1O
- beta-D-cellohexaose (MNXM736496; chebi:49533), C36H62O31, charge 0, SMILES OC[C@H]1O[C@@H](O[C@H]2[C@H](O)[C@@H](O)[C@H](O[C@H]3[C@H](O)[C@@H](O)[C@H](O[C@H]4[C@H](O)[C@@H](O)[C@H](O[C@H]5[C@H](O)[C@@H](O)[C@H](O[C@H]6[C@H](O)[C@@H](O)[C@H](O)O[C@@H]6CO)O[C@@H]5CO)O[C@@H]4CO)O[C@@H]3CO)O[C@@H]2CO)[C@H](O)[C@@H](O)[C@@H]1O
EC numbers: 3.2.1.74 (glucan 1,4-beta-glucosidase)

The same reaction in each source database:
- ModelSEED rxn15521 (1,4-beta-D-Glucan glucohydrolase; R05141): H2O + Celloheptaose = Cellohexaose + alpha-D-Glucose
